Antithyroid agent
KEGG drug group DG01934

Class
Hormonal agent

Members
D07231  Methylthiouracil (INN)
D00562  Propylthiouracil (JP18/USP/INN)  <JP/US>
D07519  Benzylthiouracil
D07616  Carbimazole (INN)
D00401  Methimazole (USP); Thiamazole (JP18/INN)  <JP/US>
D07232  Potassium perchlorate (USP)
D08659  3,5-Dibromo-L-tyrosine
